MNXR183063: reaction in the MetaNetX namespace

Reaction: GDP (MNXM1103285) + (Gal)4 (Glc)1 (GlcNAc)3 (LFuc)1 (Cer)1 (MNXM163983) = GDP-L-fucose (MNXM1106004) + nLc8Cer (MNXM730992)
Not balanced or not checked.

The same reaction in each source database:
- ModelSEED rxn39596: GDP-L-fucose + nLc8Cer = GDP + (Gal)4(Glc)1(GlcNAc)3(LFuc)1(Cer)1
